Fatty acid elongation

ModelSEED model template for mycobacteria. Each reaction is followed by the functional roles that bring it into a model.

NADP + Palmitoyl-CoA <=> NADPH + H+ + (2E)-Hexadecenoyl-CoA (rxn00945; conditional)
H2O + Palmitoyl-CoA <=> CoA + H+ + Palmitate (rxn00943; conditional)
NADP + Octanoyl-CoA <=> NADPH + H+ + (2E)-Octenoyl-CoA (rxn02678; conditional)
NADP + Lauroyl-CoA <=> NADPH + H+ + (2E)-Dodecenoyl-CoA (rxn02719; conditional)
NADP + Myristoyl-CoA <=> NADPH + H+ + (2E)-Tetradecenoyl-CoA (rxn02802; conditional)
NADP + Decanoyl-CoA <=> NADPH + H+ + (2E)-Decenoyl-CoA (rxn03252; conditional)
NADPH + H+ + (2E)-Hexenoyl-CoA <=> NADP + Hexanoyl-CoA (rxn04793; conditional)
Acetyl-CoA + Acyl-CoA <=> CoA + 3-Oxoacyl-CoA (rxn05831; conditional)
NAD + (S)-3-Hydroxyacyl-CoA <=> NADH + H+ + 3-Oxoacyl-CoA (rxn06037; conditional)
  requires: long-chain-3-hydroxyacyl-CoA dehydrogenase (EC 1.1.1.211) OR 3-hydroxyacyl-CoA dehydrogenase (EC 1.1.1.35)
NADP + (R)-3-Hydroxyacyl-CoA <=> NADPH + H+ + 3-Oxoacyl-CoA (rxn06038; conditional)
  requires: acetoacetyl-CoA reductase (EC 1.1.1.36)
(S)-3-Hydroxyacyl-CoA <=> H2O + trans-2-Enoyl-CoA (rxn06216; conditional)
NADPH + 2 H+ + trans-2-Enoyl-CoA <=> NADP + Long-chain acyl-CoA (rxn16287; gapfilling)
H2O + Long-chain acyl-CoA <=> CoA + 2 H+ + Higher fatty acid (rxn16288; gapfilling)
H+ + Malonyl-CoA + Acyl-CoA => CoA + CO2 + 3-Oxoacyl-CoA (rxn16256; gapfilling)